Reaction: NADH + H(+) + 3-sulfopyruvate = NAD(+) + (2S)-3-sulfolactate
Mass and charge balanced.

The same reaction in each source database:
- BiGG: H+ + Nicotinamide adenine dinucleotide - reduced + 3-Sulfopyruvate = Nicotinamide adenine dinucleotide + Sl  L c
- BiGG: Nicotinamide adenine dinucleotide + Sl  L c = H+ + Nicotinamide adenine dinucleotide - reduced + 3-Sulfopyruvate
- KEGG: (S)-3-Sulfolactate + NAD+ <=> 3-Sulfopyruvate + NADH + H+
- MetaCyc: (2S)-3-sulfolactate + NAD+ <=> 3-sulfopyruvate + NADH + H+
- Rhea: (2S)-3-sulfolactate + NAD(+) = 3-sulfopyruvate + NADH + H(+)
- SABIO-RK: NAD+ + (S)-3-Sulfolactate = NADH + H+ + 3-Sulfopyruvate
- ModelSEED: NAD + (S)-3-Sulfolactate = NADH + H+ + 3-Sulfopyruvate
- ModelSEED: NAD + L-sulfolactate = NADH + H+ + 3-Sulfopyruvate
- VMH: Nicotinamide adenine dinucleotide + (S)-3-sulfonatolactate(2-) => h + Nicotinamide adenine dinucleotide - reduced + 3-sulfonatopyruvate(2-)

Names: L-sulfolactate dehydrogenase (NAD+); L-sulfolactate dehydrogenase (NAD+), mitochondrial; (R)-2-hydroxyacid:NAD+ oxidoreductase; (2S)-3-sulfolactate dehydrogenase; (2S)-sulfolactate:NAD+ oxidoreductase; (R)-2-Hydroxyacid:NAD+ oxidoreductase; (S)-sulfolactate dehydrogenase; R05693; SlcC; SLDx; D-2-hydroxyacid dehydrogenase (NADP(+))
EC numbers: 1.1.1.272 (D-2-hydroxyacid dehydrogenase (NADP(+))); 1.1.1.310 ((S)-sulfolactate dehydrogenase)
Source identifiers: BiGG SLDx, BiGG SLDxi2, BiGG SLDxm, KEGG R05693, MetaCyc RXN-11689, Rhea 28194, SABIO-RK 5289, ModelSEED rxn03963, ModelSEED rxn10601, VMH SLDx, VMH SLDxm
MetaNetX MNXR104442
